# Skin epidermis
Organism: Homo sapiens
Source: UniProt tissue, tissue

Members (3):
PGLYRP3, PGLYRP4, TMIGD2